btbd6a (ZFIN:ZDB-GENE-080218-26)
Organism: Danio rerio
Type: Gene Ontology causal activity model

Annotated activities:
- btbd6a acts causally upstream of or within regulation of neurogenesis [PMID 20080956]